Urea cycle/amino group metabolism in Homo sapiens
Subsystem of Cardiac mitochondrion model, a genome-scale metabolic model of Homo sapiens. It holds 5 reactions.
The model file names no subsystems; reactions are grouped by the subsystem or pathway that their identifiers have in BiGG, VMH, KEGG or MetaCyc, so a group may be only a fragment of its pathway.

1. Arginase (ARGN), EC 3.5.3.1
   arg-L(c) + H2O → Ornithine + Urea CH4N2O  (cytosol)

2. ATP Creatine kinase (CK), EC 2.7.3.2
   ATP C10H12N5O13P3 + Creatine cytosol ⇌ ADP C10H12N5O10P2 + Phosphocreatine  (mitochondrion)

3. Glycine amidinotransferase (GLYAMDTR), EC 2.1.4.1
   arg-L(m) + Glycine ⇌ Guanidinoacetate + Ornithine  (mitochondrion)

4. Ornithine carbamoyltransferase, irreversible (OCBTm), EC 2.1.3.3
   Carbamoyl phosphate + Ornithine → citr-L(m) + H+ + Phosphate  (mitochondrion)

5. HCO3 equilibration reaction (HCO3Em), EC 4.2.1.1
   CO2 + H2O ⇌ H+ + Bicarbonate  (mitochondrion)